MNXR201420: reaction in the MetaNetX namespace

Reaction: AMP [side 1] + phosphate [side 2] = AMP [side 2] + phosphate [side 1]
Mass and charge balanced. Transport between compartments.
Compounds:
- AMP (MNXM728294; chebi:456215), C10H12N5O7P, charge -2, SMILES NC1=NC=NC2=C1N=CN2[C@@H]1O[C@H](COP(=O)([O-])[O-])[C@@H](O)[C@H]1O
- phosphate (MNXM9; chebi:43474), HO4P, charge -2, SMILES [H]OP(=O)([O-])[O-]

The same reaction in each source database:
- Rhea 70259: AMP(out) + phosphate(in) = AMP(in) + phosphate(out)
